Denileukin diftitox (USAN/INN)
KEGG drug D03682
Also called: Denileukin difitox (genetical recombination) (JAN); Denileukin diftitox-cxdl; Ontak (TN); Remitoro (TN); Lymphir (TN)

[Properties]
  Formula: C2560H4036N678O799S17
  Exact mass: 57605.1280
  Mol weight: 57640.64

[Efficacy]
  Antineoplastic, Biological response modifier

[Diseases]
  Cutaneous T-cell lymphoma (CD25 express)

[Targets]
  IL2RA (CD25)

[Pathways of the targets]
  Cytokine-cytokine receptor interaction (hsa04060)
  Endocytosis (hsa04144)
  JAK-STAT signaling pathway (hsa04630)
  Pathways in cancer (hsa05200)

[Interactions]
  Genomic biomarker: CD25 expression
  Drug interaction

[Classification]
  Anatomical Therapeutic Chemical (ATC) classification > L ANTINEOPLASTIC AND IMMUNOMODULATING AGENTS > L01 ANTINEOPLASTIC AGENTS > L01X OTHER ANTINEOPLASTIC AGENTS > L01XX Other antineoplastic agents > L01XX29 Denileukin diftitox
  Therapeutic category of drugs in Japan > 4  Agents affecting cellular function > 42  Antineoplastics > 429  Miscellaneous > 4291  Other Antitumors
  Target-based classification of drugs > Cytokines and receptors > Cytokine receptors > Interleukin receptors > IL2RA (CD25)
  New drug approvals in Japan [br08318.html] > Drugs with new active ingredients

[Comment]
  Therapeutic category: 4291
  ATC code: L01XX29
  Product: D03682<JP/US>

[Cross-references]
  CAS: 173146-27-5
  PubChem: 17397778
